Organism: Homo sapiens

Complexes listed under this subunit:
[this subunit], MCM7 [KEGG-MEDICUS]
[this subunit], POLI [PDB; PDB:2mbb]
USP2, [this subunit] [PDB; PDB:6dgf]
H2AC4, [this subunit] [KEGG-MEDICUS]
[this subunit], H2AC1 [KEGG-MEDICUS]
Ub:E2: UBE2C, [this subunit] [SIGNOR]
Ub:E2: [this subunit], UBE2A [SIGNOR]
Ub:E2: [this subunit], UBE2M [SIGNOR]
Ub:E2: [this subunit], UBE2N [SIGNOR]
Ub:E2: [this subunit], UBE2H [SIGNOR]
Ub:E2: [this subunit], UBE2B [SIGNOR]
Ub:E2: [this subunit], UBE2I [SIGNOR]
Ub:E2: [this subunit], UBE2U [SIGNOR]
Ub:E2: [this subunit], UBE2W [SIGNOR]
Ub:E2: [this subunit], UBE2Z [SIGNOR]
Ub:E2: [this subunit], UBE2T [SIGNOR]
Ub:E2: [this subunit], BIRC6 [SIGNOR]
[this subunit], USP35 [PDB; PDB:5txk]
[this subunit], JOSD2 [PDB; PDB:6pgv]
Ub:E2: UBE2L5, [this subunit] [SIGNOR]
Ub:E2: UBE2L6, [this subunit] [SIGNOR]
Ub:E2: [this subunit], UBE2E1 [SIGNOR]
Ub:E2: [this subunit], UBE2G2 [SIGNOR]
Ub:E2: [this subunit], UBE2G1 [SIGNOR]
Ub:E2: [this subunit], UBE2L3 [SIGNOR]
Ub:E2: [this subunit], UBE2V1 [SIGNOR]
Ub:E2: [this subunit], UBE2V2 [SIGNOR]
Ub:E2: [this subunit], UBE2NL [SIGNOR]
Ub:E2: [this subunit], UBE2R2 [SIGNOR]
Ub:E2: [this subunit], UBE2Q1 [SIGNOR]
Ub:E2: [this subunit], UBE2J2 [SIGNOR]
Ub:E2: [this subunit], UBE2Q2 [SIGNOR]
Ub:E2: [this subunit], UBE2E3 [SIGNOR]
Ub:E2: [this subunit], UBE2E2 [SIGNOR]
Ub:E2: [this subunit], UBE2D4 [SIGNOR]
Ub:E2: [this subunit], UBE2J1 [SIGNOR]
[this subunit], RAD23A [PDB; PDB:5xbo]
[this subunit], UBQLN2 [PDB; PDB:7f7x]
[this subunit], TP53BP1 [PDB; PDB:8t2d]
Ub:RING_E3: [this subunit], CBL [SIGNOR]
Ub:RING_E3: [this subunit], PML [SIGNOR]
Ub:RING_E3: [this subunit], RLF [SIGNOR]
Ub:RBR_E3: [this subunit], CUL9 [SIGNOR]
Ub:RING_E3: [this subunit], UNK [SIGNOR]
[this subunit] x2, DNMT1 [PDB; PDB:5ydr]
[this subunit] x2, ADRM1 [PDB; PDB:5ymy]
[this subunit] x2, UCHL3 [PDB; PDB:6isu]
[this subunit], ANKRD13D [PDB; PDB:7rma]
Ub:HECT_E3: WWP2, [this subunit] [SIGNOR]
Ub:HECT_E3: [this subunit], G2E3 [SIGNOR]
Ub:HECT_E3: [this subunit], ITCH [SIGNOR]
Ub:HECT_E3: [this subunit], WWP1 [SIGNOR]
Ub:RING_E3: MDM4, [this subunit] [SIGNOR]
Ub:RING_E3: MID1, [this subunit] [SIGNOR]
Ub:RING_E3: PJA2, [this subunit] [SIGNOR]
Ub:RING_E3: RNF8, [this subunit] [SIGNOR]
Ub:RING_E3: LTN1, [this subunit] [SIGNOR]
Ub:RBR_E3: ARIH2, [this subunit] [SIGNOR]
Ub:RING_E3: [this subunit], RAG1 [SIGNOR]
Ub:RING_E3: [this subunit], PEX2 [SIGNOR]
Ub:RING_E3: [this subunit], BMI1 [SIGNOR]
Ub:RING_E3: [this subunit], TTC3 [SIGNOR]
Ub:RING_E3: [this subunit], RBX1 [SIGNOR]
Ub:RING_E3: [this subunit], RNF4 [SIGNOR]
Ub:RING_E3: [this subunit], MDM2 [SIGNOR]
Ub:RING_E3: [this subunit], NFX1 [SIGNOR]
Ub:RING_E3: [this subunit], CBLB [SIGNOR]
Ub:RING_E3: [this subunit], HLTF [SIGNOR]
Ub:RING_E3: [this subunit], ZXDC [SIGNOR]
Ub:RING_E3: [this subunit], OBI1 [SIGNOR]
Ub:RING_E3: [this subunit], MAEA [SIGNOR]
Ub:RING_E3: [this subunit], BRAP [SIGNOR]
Ub:RING_E3: [this subunit], DTX2 [SIGNOR]
Ub:RING_E3: [this subunit], DTX1 [SIGNOR]
Ub:RING_E3: [this subunit], MIB1 [SIGNOR]
Ub:RING_E3: [this subunit], IHO1 [SIGNOR]
Ub:RING_E3: [this subunit], VPS8 [SIGNOR]
Ub:RING_E3: [this subunit], LNX2 [SIGNOR]
Ub:RING_E3: [this subunit], DTX3 [SIGNOR]
Ub:RING_E3: [this subunit], PJA1 [SIGNOR]
Ub:RING_E3: [this subunit], COP1 [SIGNOR]
Ub:RING_E3: [this subunit], LNX1 [SIGNOR]
Ub:RING_E3: [this subunit], RFFL [SIGNOR]
Ub:RING_E3: [this subunit], MUL1 [SIGNOR]
Ub:RING_E3: [this subunit], MIB2 [SIGNOR]
Ub:RBR_E3: [this subunit], RNF31 [SIGNOR]
Ub:RING_E3: [this subunit], CHFR [SIGNOR]
Ub:RING_E3: [this subunit], RNF2 [SIGNOR]
Ub:RING_E3: [this subunit], RNF5 [SIGNOR]
Ub:RING_E3: [this subunit], PHF7 [SIGNOR]
Ub:RBR_E3: [this subunit], RBCK1 [SIGNOR]
Ub:RING_E3: [this subunit], UNKL [SIGNOR]
Ub:RING_E3: [this subunit], RLIM [SIGNOR]
Ub:RING_E3: [this subunit], BFAR [SIGNOR]
Ub:RING_E3: [this subunit], RNF7 [SIGNOR]
Ub:RBR_E3: [this subunit], RNF14 [SIGNOR]
Ub:RING_E3: [this subunit], MID2 [SIGNOR]
Ub:RING_E3: [this subunit], AMFR [SIGNOR]
Ub:RING_E3: [this subunit], CBLC [SIGNOR]
Ub:RING_E3: [this subunit], RNF6 [SIGNOR]
Ub:RING_E3: [this subunit], DTX4 [SIGNOR]
Ub:RBR_E3: [this subunit], ARIH1 [SIGNOR]
[this subunit] x2, TSG101 [PDB; PDB:6ud0]
Ub:HECT_E3: AREL1, [this subunit] [SIGNOR]
Ub:HECT_E3: HERC2, [this subunit] [SIGNOR]
Ub:HECT_E3: [this subunit], NEDD4 [SIGNOR]
Ub:HECT_E3: [this subunit], UBE3A [SIGNOR]
Ub:HECT_E3: [this subunit], HERC3 [SIGNOR]
Ub:HECT_E3: [this subunit], UBE3C [SIGNOR]
Ub:HECT_E3: [this subunit], HERC1 [SIGNOR]
Ub:HECT_E3: [this subunit], HERC4 [SIGNOR]
Ub:HECT_E3: [this subunit], HECW1 [SIGNOR]
Ub:HECT_E3: [this subunit], UBE3B [SIGNOR]
Ub:HECT_E3: [this subunit], HERC6 [SIGNOR]
Ub:HECT_E3: [this subunit], HACE1 [SIGNOR]
Ub:HECT_E3: [this subunit], HECW2 [SIGNOR]
Ub:HECT_E3: [this subunit], HERC5 [SIGNOR]
Ub:RING_E3: MEX3A, [this subunit] [SIGNOR]
Ub:RING_E3: TRAF5, [this subunit] [SIGNOR]
Ub:RING_E3: PEX12, [this subunit] [SIGNOR]
Ub:RING_E3: KMT2D, [this subunit] [SIGNOR]
Ub:RING_E3: SIAH2, [this subunit] [SIGNOR]
Ub:RING_E3: MGRN1, [this subunit] [SIGNOR]
Ub:RING_E3: PEX10, [this subunit] [SIGNOR]
Ub:RING_E3: RNF40, [this subunit] [SIGNOR]
Ub:RING_E3: TRIM3, [this subunit] [SIGNOR]
Ub:RING_E3: RFPL1, [this subunit] [SIGNOR]
Ub:RING_E3: RFPL2, [this subunit] [SIGNOR]
Ub:RING_E3: RFPL3, [this subunit] [SIGNOR]
Ub:RING_E3: UBOX5, [this subunit] [SIGNOR]
Ub:RING_E3: UBE4B, [this subunit] [SIGNOR]
Ub:RING_E3: ZFPL1, [this subunit] [SIGNOR]
Ub:RING_E3: CNOT4, [this subunit] [SIGNOR]
Ub:RING_E3: [this subunit], PCGF2 [SIGNOR]
Ub:RING_E3: [this subunit], BRCA1 [SIGNOR]
Ub:RING_E3: [this subunit], VPS41 [SIGNOR]
Ub:RING_E3: [this subunit], MNAT1 [SIGNOR]
Ub:RING_E3: [this subunit], MECOM [SIGNOR]
Ub:RING_E3: [this subunit], RING1 [SIGNOR]
Ub:RING_E3: [this subunit], TRAF2 [SIGNOR]
Ub:RING_E3: [this subunit], MKRN3 [SIGNOR]
Ub:RING_E3: [this subunit], TRAF3 [SIGNOR]
Ub:RING_E3: [this subunit], BIRC3 [SIGNOR]
Ub:RING_E3: [this subunit], BIRC2 [SIGNOR]
Ub:RING_E3: [this subunit], RAPSN [SIGNOR]
Ub:RING_E3: [this subunit], UBE4A [SIGNOR]
Ub:RING_E3: [this subunit], SHPRH [SIGNOR]
Ub:RING_E3: [this subunit], PCGF3 [SIGNOR]
Ub:RING_E3: [this subunit], RNFT1 [SIGNOR]
Ub:RING_E3: [this subunit], DCST1 [SIGNOR]
Ub:RING_E3: [this subunit], RC3H1 [SIGNOR]
Ub:RING_E3: [this subunit], MEX3C [SIGNOR]
Ub:RING_E3: [this subunit], RNF20 [SIGNOR]
Ub:RING_E3: [this subunit], RNF43 [SIGNOR]
Ub:RING_E3: [this subunit], PLAG1 [SIGNOR]
Ub:RING_E3: [this subunit], RFWD3 [SIGNOR]
Ub:RING_E3: [this subunit], WDR59 [SIGNOR]
Ub:RING_E3: [this subunit], TRAF7 [SIGNOR]
Ub:RING_E3: [this subunit], MEX3B [SIGNOR]
Ub:RING_E3: [this subunit], NFXL1 [SIGNOR]
Ub:RING_E3: [this subunit], ARK2C [SIGNOR]
Ub:RING_E3: [this subunit], CBLL1 [SIGNOR]
Ub:RING_E3: [this subunit], RNF44 [SIGNOR]
Ub:RING_E3: [this subunit], RBBP6 [SIGNOR]
Ub:RING_E3: [this subunit], PCGF5 [SIGNOR]
Ub:RING_E3: [this subunit], SYVN1 [SIGNOR]
Ub:RING_E3: [this subunit], MEX3D [SIGNOR]
Ub:RING_E3: [this subunit], DZIP3 [SIGNOR]
Ub:RING_E3: [this subunit], SIAH1 [SIGNOR]
Ub:RING_E3: [this subunit], SIAH3 [SIGNOR]
Ub:RING_E3: [this subunit], RNF10 [SIGNOR]
Ub:RING_E3: [this subunit], CBLL2 [SIGNOR]
Ub:RING_E3: [this subunit], ZNRF1 [SIGNOR]
Ub:RING_E3: [this subunit], KMT2C [SIGNOR]
Ub:RING_E3: [this subunit], ZNRF2 [SIGNOR]
Ub:RING_E3: [this subunit], DTX3L [SIGNOR]
Ub:RING_E3: [this subunit], ZNRF4 [SIGNOR]
Ub:RING_E3: [this subunit], MYLIP [SIGNOR]
Ub:RING_E3: [this subunit], RNF34 [SIGNOR]
Ub:RING_E3: [this subunit], RNF25 [SIGNOR]
Ub:RING_E3: [this subunit], BIRC7 [SIGNOR]
Ub:RING_E3: [this subunit], RNFT2 [SIGNOR]
Ub:RING_E3: [this subunit], BIRC8 [SIGNOR]
Ub:RING_E3: [this subunit], RCHY1 [SIGNOR]
Ub:RING_E3: [this subunit], UHRF2 [SIGNOR]
Ub:RING_E3: [this subunit], UHRF1 [SIGNOR]
Ub:RING_E3: [this subunit], BARD1 [SIGNOR]
Ub:RING_E3: [this subunit], PCGF1 [SIGNOR]
Ub:RING_E3: [this subunit], TRAF4 [SIGNOR]
Ub:RING_E3: [this subunit], TRAIP [SIGNOR]
Ub:RING_E3: [this subunit], RNF17 [SIGNOR]
Ub:RING_E3: [this subunit], RNF26 [SIGNOR]
Ub:RING_E3: [this subunit], PCGF6 [SIGNOR]
Ub:RING_E3: [this subunit], TRIM8 [SIGNOR]
Ub:RING_E3: [this subunit], TRIM9 [SIGNOR]
Ub:RING_E3: [this subunit], TRIM7 [SIGNOR]
Ub:RING_E3: [this subunit], TRIM6 [SIGNOR]
Ub:RING_E3: [this subunit], TRIM5 [SIGNOR]
Ub:RING_E3: [this subunit], TRIM4 [SIGNOR]
Ub:RING_E3: [this subunit], TRIM2 [SIGNOR]
Ub:RING_E3: [this subunit], MKRN2 [SIGNOR]
Ub:RING_E3: [this subunit], RNF32 [SIGNOR]
Ub:RING_E3: [this subunit], RNF38 [SIGNOR]
Ub:RING_E3: [this subunit], VPS11 [SIGNOR]
Ub:RING_E3: [this subunit], RNF39 [SIGNOR]
Ub:RING_E3: [this subunit], RNF41 [SIGNOR]
Ub:RING_E3: [this subunit], RC3H2 [SIGNOR]
Ub:RING_E3: [this subunit], FANCL [SIGNOR]
Ub:RBR_E3: [this subunit], RNF216 [SIGNOR]
Ub:RING_E3: [this subunit], KCMF1 [SIGNOR]
Ub:RING_E3: [this subunit], PHRF1 [SIGNOR]
Ub:RING_E3: [this subunit], VPS18 [SIGNOR]
Ub:RBR_E3: [this subunit], ANKIB1 [SIGNOR]
Ub:RING_E3: [this subunit], MKRN1 [SIGNOR]
Ub:RING_E3: [this subunit], ZNRF3 [SIGNOR]
Ub:RING_E3: [this subunit], RNF24 [SIGNOR]
Ub:RING_E3: [this subunit], RNF11 [SIGNOR]
Ub:RING_E3: [this subunit], TRAF6 [SIGNOR]
Ub:RBR_E3: [this subunit], RNF19A [SIGNOR]
[this subunit] x2, MYO6 x2 [PDB; PDB:2n13]
Ub:HECT_E3: [this subunit], TRIP12 [SIGNOR]
Ub:HECT_E3: [this subunit], HECTD3 [SIGNOR]
Ub:HECT_E3: [this subunit], HECTD2 [SIGNOR]
Ub:HECT_E3: [this subunit], NEDD4L [SIGNOR]
Ub:HECT_E3: [this subunit], SMURF1 [SIGNOR]
Ub:HECT_E3: [this subunit], HECTD1 [SIGNOR]
Ub:HECT_E3: [this subunit], HECTD4 [SIGNOR]
Ub:RING_E3: RNF222, [this subunit] [SIGNOR]
Ub:RING_E3: TRIM64, [this subunit] [SIGNOR]
Ub:RING_E3: TRIM75, [this subunit] [SIGNOR]
Ub:RING_E3: RFPL4A, [this subunit] [SIGNOR]
Ub:RING_E3: RNF223, [this subunit] [SIGNOR]
Ub:RING_E3: TRIM77, [this subunit] [SIGNOR]
Ub:RING_E3: RNF225, [this subunit] [SIGNOR]
Ub:RING_E3: RNF103, [this subunit] [SIGNOR]
Ub:RING_E3: TRIM38, [this subunit] [SIGNOR]
Ub:RING_E3: TRIM24, [this subunit] [SIGNOR]
Ub:RING_E3: O34567, [this subunit] [SIGNOR]
Ub:RING_E3: TRIM13, [this subunit] [SIGNOR]
Ub:RING_E3: MYCBP2, [this subunit] [SIGNOR]
Ub:RING_E3: NEURL1, [this subunit] [SIGNOR]
Ub:RING_E3: TRIM37, [this subunit] [SIGNOR]
Ub:RING_E3: [this subunit], TRIM49 [SIGNOR]
Ub:RING_E3: [this subunit], RNF224 [SIGNOR]
Ub:RING_E3: [this subunit], TRIM27 [SIGNOR]
Ub:RING_E3: [this subunit], TRIM21 [SIGNOR]
Ub:RING_E3: [this subunit], TRIM23 [SIGNOR]
Ub:RBR_E3: [this subunit], RNF144A [SIGNOR]
Ub:RING_E3: [this subunit], TRIM26 [SIGNOR]
Ub:RING_E3: [this subunit], TRIM32 [SIGNOR]
Ub:RING_E3: [this subunit], MAP3K1 [SIGNOR]
Ub:RING_E3: [this subunit], MKRN4P [SIGNOR]
Ub:RING_E3: [this subunit], TRIM25 [SIGNOR]
Ub:RING_E3: [this subunit], LONRF1 [SIGNOR]
Ub:RING_E3: [this subunit], LONRF2 [SIGNOR]
Ub:RING_E3: [this subunit], RNF151 [SIGNOR]
Ub:RING_E3: [this subunit], TRIM71 [SIGNOR]
Ub:RING_E3: [this subunit], RNF212 [SIGNOR]
Ub:RING_E3: [this subunit], TRIM60 [SIGNOR]
Ub:RING_E3: [this subunit], LONRF3 [SIGNOR]
Ub:RING_E3: [this subunit], TRIM61 [SIGNOR]
Ub:RING_E3: [this subunit], RNF187 [SIGNOR]
Ub:RING_E3: [this subunit], RNF220 [SIGNOR]
Ub:RING_E3: [this subunit], RNF123 [SIGNOR]
Ub:RING_E3: [this subunit], RNF213 [SIGNOR]
Ub:RING_E3: [this subunit], TRIM68 [SIGNOR]
Ub:RING_E3: [this subunit], TRIM40 [SIGNOR]
Ub:RING_E3: [this subunit], TRIM65 [SIGNOR]
Ub:RING_E3: [this subunit], LRSAM1 [SIGNOR]
Ub:RING_E3: [this subunit], NHLRC1 [SIGNOR]
Ub:RING_E3: [this subunit], Q6ZMK1 [SIGNOR]
Ub:RING_E3: [this subunit], PDZRN4 [SIGNOR]
Ub:RING_E3: [this subunit], TRIM72 [SIGNOR]
Ub:RING_E3: [this subunit], RNF19B [SIGNOR]
Ub:RING_E3: [this subunit], RNF111 [SIGNOR]
Ub:RING_E3: [this subunit], RNF207 [SIGNOR]
Ub:RING_E3: [this subunit], TRIM67 [SIGNOR]
Ub:RING_E3: [this subunit], RFPL4B [SIGNOR]
Ub:RBR_E3: [this subunit], RNF144B [SIGNOR]
Ub:RING_E3: [this subunit], TRIM46 [SIGNOR]
Ub:RING_E3: [this subunit], SH3RF1 [SIGNOR]
Ub:RING_E3: [this subunit], RNF180 [SIGNOR]
Ub:RING_E3: [this subunit], ZNF598 [SIGNOR]
Ub:RING_E3: [this subunit], TRIM74 [SIGNOR]
Ub:RING_E3: [this subunit], TRIM73 [SIGNOR]
Ub:RING_E3: [this subunit], TRIM69 [SIGNOR]
Ub:RING_E3: [this subunit], RNF130 [SIGNOR]
Ub:RING_E3: [this subunit], TRIM50 [SIGNOR]
Ub:RING_E3: [this subunit], RNF135 [SIGNOR]
Ub:RING_E3: [this subunit], TRIM59 [SIGNOR]
Ub:RING_E3: [this subunit], TRIM48 [SIGNOR]
Ub:RING_E3: [this subunit], TRIM42 [SIGNOR]
Ub:RING_E3: [this subunit], TRIM22 [SIGNOR]
Ub:RING_E3: [this subunit], RNF168 [SIGNOR]
Ub:RING_E3: [this subunit], RNF175 [SIGNOR]
Ub:RING_E3: [this subunit], RNF182 [SIGNOR]
Ub:RING_E3: [this subunit], RNF148 [SIGNOR]
Ub:RING_E3: [this subunit], RNF152 [SIGNOR]
Ub:RING_E3: [this subunit], TRIML1 [SIGNOR]
Ub:RING_E3: [this subunit], WDSUB1 [SIGNOR]
Ub:RING_E3: [this subunit], ZNF511 [SIGNOR]
Ub:RING_E3: [this subunit], RNF149 [SIGNOR]
Ub:RING_E3: [this subunit], RNF169 [SIGNOR]
Ub:RING_E3: [this subunit], RNF214 [SIGNOR]
Ub:RING_E3: [this subunit], ZSWIM2 [SIGNOR]
Ub:RING_E3: [this subunit], TRIM58 [SIGNOR]
Ub:RING_E3: [this subunit], RNF217 [SIGNOR]
Ub:RING_E3: [this subunit], RNF128 [SIGNOR]
Ub:RING_E3: [this subunit], SH3RF2 [SIGNOR]
Ub:RING_E3: [this subunit], SH3RF3 [SIGNOR]
Ub:RING_E3: [this subunit], RNF139 [SIGNOR]
Ub:RING_E3: [this subunit], NSMCE1 [SIGNOR]
Ub:RING_E3: [this subunit], TRIM41 [SIGNOR]
Ub:RING_E3: [this subunit], RNF138 [SIGNOR]
Ub:RING_E3: [this subunit], RNF141 [SIGNOR]
Ub:RING_E3: [this subunit], RNF133 [SIGNOR]
Ub:RING_E3: [this subunit], TRIM63 [SIGNOR]
Ub:RING_E3: [this subunit], RNF166 [SIGNOR]
Ub:RING_E3: [this subunit], TRIM52 [SIGNOR]
Ub:RING_E3: [this subunit], TRIM43 [SIGNOR]
Ub:RING_E3: [this subunit], RNF183 [SIGNOR]
Ub:RING_E3: [this subunit], RSPRY1 [SIGNOR]
Ub:RING_E3: [this subunit], NEURL3 [SIGNOR]
Ub:RING_E3: [this subunit], RNF125 [SIGNOR]
Ub:RING_E3: [this subunit], TRIM11 [SIGNOR]
Ub:RING_E3: [this subunit], RMND5B [SIGNOR]
Ub:RING_E3: [this subunit], RNF185 [SIGNOR]
Ub:RING_E3: [this subunit], RNF170 [SIGNOR]
Ub:RING_E3: [this subunit], ZNF521 [SIGNOR]
Ub:RING_E3: [this subunit], TRIM47 [SIGNOR]
Ub:RING_E3: [this subunit], RNF145 [SIGNOR]
Ub:RING_E3: [this subunit], RNF157 [SIGNOR]
Ub:RING_E3: [this subunit], SCAF11 [SIGNOR]
Ub:RING_E3: [this subunit], CGRRF1 [SIGNOR]
Ub:RING_E3: [this subunit], TRIM56 [SIGNOR]
Ub:RING_E3: [this subunit], TRIM51 [SIGNOR]
Ub:RING_E3: [this subunit], TRIM62 [SIGNOR]
Ub:RING_E3: [this subunit], TRIM34 [SIGNOR]
Ub:RING_E3: [this subunit], ZNF341 [SIGNOR]
Ub:RING_E3: [this subunit], TRIM54 [SIGNOR]
Ub:RING_E3: [this subunit], TRIM55 [SIGNOR]
Ub:RING_E3: [this subunit], TRIM31 [SIGNOR]
Ub:RING_E3: [this subunit], TRIM15 [SIGNOR]
Ub:RING_E3: [this subunit], RNF208 [SIGNOR]
Ub:RING_E3: [this subunit], RNF167 [SIGNOR]
Ub:RING_E3: [this subunit], RMND5A [SIGNOR]
Ub:RING_E3: [this subunit], TRIM45 [SIGNOR]
Ub:RING_E3: [this subunit], RNF121 [SIGNOR]
Ub:RING_E3: [this subunit], RNF122 [SIGNOR]
Ub:RING_E3: [this subunit], Q9HC17 [SIGNOR]
Ub:RING_E3: [this subunit], TRIM39 [SIGNOR]
Ub:RING_E3: [this subunit], TRIM36 [SIGNOR]
Ub:RING_E3: [this subunit], TOPORS [SIGNOR]
Ub:RING_E3: [this subunit], RNF146 [SIGNOR]
Ub:RING_E3: [this subunit], RNF186 [SIGNOR]
Ub:RING_E3: [this subunit], RNF181 [SIGNOR]
Ub:RING_E3: [this subunit], TRIM10 [SIGNOR]
Ub:RING_E3: [this subunit], RNF150 [SIGNOR]
Ub:RING_E3: [this subunit], RNF112 [SIGNOR]
Ub:RING_E3: [this subunit], PLAGL1 [SIGNOR]
Ub:RING_E3: [this subunit], TRIM33 [SIGNOR]
Ub:RING_E3: [this subunit], TRIM35 [SIGNOR]
Ub:RING_E3: [this subunit], PDZRN3 [SIGNOR]
Ub:RING_E3: [this subunit], ZBTB12 [SIGNOR]
Ub:RING_E3: [this subunit], RNF115 [SIGNOR]
Ub:RING_E3: [this subunit], RNF114 [SIGNOR]
Ub:RING_E3: [this subunit], TRIM17 [SIGNOR]
Ub:RING_E3: [this subunit], RNF215 [SIGNOR]
[this subunit] x2, USP21 x2 [PDB; PDB:2y5b]
[this subunit] x4, HDAC6 x4 [PDB; PDB:3phd]
[this subunit] x8, IFIH1 x4 [PDB; PDB:7dnj]
[this subunit] x4, CDC34 x4 [PDB; PDB:7m2k]
[this subunit] x2, USP36 x2 [PDB; PDB:8bs9]
[this subunit] x3, USP34 x3 [PDB; PDB:7w3u]
[this subunit] x8, USP54 x4 [PDB; PDB:8c61]
[this subunit] x2, USP11 x2 [PDB; PDB:8oyp]
Ub:RING_E3: TMEM129, [this subunit] [SIGNOR]
Ub:RING_E3: TRIM43B, [this subunit] [SIGNOR]
Ub:RING_E3: TRIM49B, [this subunit] [SIGNOR]
Ub:RING_E3: TRIM64B, [this subunit] [SIGNOR]
Ub:RING_E3: TRIM64C, [this subunit] [SIGNOR]
Ub:RING_E3: NEURL1B, [this subunit] [SIGNOR]
Ub:RING_E3: RNF212B, [this subunit] [SIGNOR]
Ub:RING_E3: RNF113A, [this subunit] [SIGNOR]
Ub:RING_E3: MARCHF6, [this subunit] [SIGNOR]
Ub:RING_E3: [this subunit], TRIM49C [SIGNOR]
Ub:RING_E3: [this subunit], MARCHF8 [SIGNOR]
Ub:RING_E3: [this subunit], IRF2BP2 [SIGNOR]
Ub:RING_E3: [this subunit], MARCHF3 [SIGNOR]
Ub:RING_E3: [this subunit], MARCHF9 [SIGNOR]
Ub:RING_E3: [this subunit], IRF2BP1 [SIGNOR]
Ub:RING_E3: [this subunit], RNF113B [SIGNOR]
Ub:RING_E3: [this subunit], MARCHF1 [SIGNOR]
Ub:RING_E3: [this subunit], IRF2BPL [SIGNOR]
Ub:RING_E3: [this subunit], MARCHF7 [SIGNOR]
Ub:RING_E3: [this subunit], MARCHF5 [SIGNOR]
Ub:RING_E3: [this subunit], MARCHF2 [SIGNOR]
Ub:RING_E3: [this subunit], MARCHF4 [SIGNOR]
[this subunit], ADRM1, UCHL5 [PDB; PDB:4uel]
USP12, [this subunit], WDR48 [PDB; PDB:5l8w]
[this subunit] x4, Q59FF6 x4 [PDB; PDB:6a6i]
[this subunit] x2, Q5H924 x2 [PDB; PDB:6xz1]
[this subunit], FANCD2, FANCI [KEGG-MEDICUS]
Ub:RING_E3: MARCHF11, [this subunit] [SIGNOR]
Ub:RING_E3: TRIM49D1, [this subunit] [SIGNOR]
Ub:RING_E3: RFPL4AL1, [this subunit] [SIGNOR]
Ub:RING_E3: [this subunit], MARCHF10 [SIGNOR]
Ub:RING_E3: [this subunit], CCNB1IP1 [SIGNOR]
H2AC4, [this subunit], RNF169 [PDB; PDB:5vey]
[this subunit] x4, TAX1BP1 x4 [PDB; PDB:5yt6]
[this subunit], ZUP1 [PDB; PDB:6fge, PDB:6ei1]
[this subunit], USP46 [PDB; PDB:5cvm, PDB:5l8h]
[this subunit] x3, UBE2K, RNF38 [PDB; PDB:7ojx]
[this subunit] x2, UBE2D2, BIRC2 [PDB; PDB:6hpr]
[this subunit] x2, REV1 [PDB; PDB:5vzm, PDB:6asr]
[this subunit] x2, TAB2 [PDB; PDB:9avt, PDB:9avw]
[this subunit] x2, OTUD7B [PDB; PDB:5lrv, PDB:5lrw]
RNF13 x2, [this subunit], UBE2D2 x2 [PDB; PDB:5zbu]
Ub:RING_E3: [this subunit], RNF126 [SIGNOR, hu.MAP2]
RNF8 x4, [this subunit] x4, UBE2N x4 [PDB; PDB:4whv]
[this subunit] x2, UBE2N x2, LNX1 x2 [PDB; PDB:5h7s]
[this subunit] x2, SKP1 x2, FBXW7 x2 [PDB; PDB:5ibk]
[this subunit] x2, SKP1 x2, KDM2B x2 [PDB; PDB:6bva]
USP1 x2, [this subunit] x2, WDR48 x2 [PDB; PDB:7ay2]
[this subunit] x8, MAVS x4, IFIH1 x4 [PDB; PDB:7dni]
Ub:E1 (UBA1 substrate): [this subunit], UBA1 [SIGNOR]
Ub:E1 (UBA6 substrate): UBA6, [this subunit] [SIGNOR]
Ub:E2: [this subunit], UBE2D1 [PDB, SIGNOR; PDB:5tut]
Ub:E2: [this subunit], UBE2D3 [PDB, SIGNOR; PDB:5ifr]
[this subunit] x4, NFRKB x4, UCHL5 x4 [PDB; PDB:4uf6]
[this subunit] x3, RNF31 x2, IKBKG x4 [PDB; PDB:9azj]
[this subunit] x4, UBE2D2 x3, RNF31 x2 [PDB; PDB:5edv]
[this subunit] x2, UBE2N x2, TRIM25 x2 [PDB; PDB:5eya]
Ubiquitinated-Viral_Protein: [this subunit], S [SIGNOR]
Ubiquitinated-Viral_Protein: [this subunit], S [SIGNOR]
Ubiquitinated-Viral_Protein: [this subunit], N [SIGNOR]
Ubiquitinated-Viral_Protein: [this subunit], 6 [SIGNOR]
[this subunit] x8, TNFAIP3 x8 [PDB; PDB:5lrx, PDB:3oj3]
[this subunit] x2, TRIM23 x2, UBE2D2 x2 [PDB; PDB:5vzw]
Ubiquitinated-Viral_Protein: gL, [this subunit] [SIGNOR]
Ubiquitinated-Viral_Protein: gH, [this subunit] [SIGNOR]
Ubiquitinated-Viral_Protein: [this subunit], 3b [SIGNOR]
Ubiquitinated-Viral_Protein: [this subunit], 8a [SIGNOR]
Ubiquitinated-Viral_Protein: [this subunit], 8b [SIGNOR]
Ubiquitinated-Viral_Protein: LF2, [this subunit] [SIGNOR]
Ub:HECT_E3: [this subunit], HUWE1 [PDB, SIGNOR; PDB:6fyh]
Ub:E2: [this subunit] x4, UBE2S x4 [PDB, SIGNOR; PDB:5bnb]
Ubiquitinated-Viral_Protein: EBNA1, [this subunit] [SIGNOR]
Ubiquitinated-Viral_Protein: BPLF1, [this subunit] [SIGNOR]
Ubiquitinated-Viral_Protein: BLLF1, [this subunit] [SIGNOR]
Ubiquitinated-Viral_Protein: BZLF2, [this subunit] [SIGNOR]
Ubiquitinated-Viral_Protein: BZLF1, [this subunit] [SIGNOR]
Ubiquitinated-Viral_Protein: BRLF1, [this subunit] [SIGNOR]
Ubiquitinated-Viral_Protein: BGLF5, [this subunit] [SIGNOR]
Ubiquitinated-Viral_Protein: [this subunit], BGLF4 [SIGNOR]
Ub:E2: [this subunit] x2, UBE2D2 x2 [PDB, SIGNOR; PDB:5ulf]
Ub:HECT_E3: UBR5 x2, [this subunit] x2 [PDB, SIGNOR; PDB:8c07]
Ub:RING_E3: [this subunit] x2, XIAP x2 [PDB, SIGNOR; PDB:5o6t]
MDM4 x2, [this subunit] x2, UBE2D2 x2, MDM2 x2 [PDB; PDB:5mnj]
[this subunit] x3, SKP1 x3, KDM2A x3 [PDB; PDB:6byh, PDB:6c16]
[this subunit] x3, OPTN x2, RNF31 x2 [PDB; PDB:9b12, PDB:9b0z]
[this subunit] x2, USP46 x2, WDR48 x2 [PDB; PDB:5cvo, PDB:5cvn]
[this subunit] x2, USP30 x2 [PDB; PDB:5ohk, PDB:5ohp, PDB:5ohn]
[this subunit] x2, USP28 x2 [PDB; PDB:6hei, PDB:6h4h, PDB:6hek]
[this subunit] x2, UBE2D2 x2, MDM2 x2 [PDB; PDB:7ai1, PDB:7ai0]
Ub:HECT_E3: [this subunit] x2, SMURF2 x2 [PDB, SIGNOR; PDB:6fx4]
Ub:RING_E3: [this subunit] x2, ANAPC11 x2 [PDB, SIGNOR; PDB:5jg6]
Ub:RING_E3: [this subunit], RAD18 [KEGG-MEDICUS, PDB, SIGNOR; PDB:5vf0]
Ub:RBR_E3: PRKN, [this subunit] [PDB, SIGNOR; PDB:5n38, PDB:5n2w, PDB:6glc]
[this subunit] x2, ADRM1 x2, PSMD1 x2 [PDB; PDB:5v1y, PDB:6uyj, PDB:5v1z, PDB:6uyi]
[this subunit] x4, UBE2D2 x4, ARK2C x4 [PDB; PDB:5d0m, PDB:5ulh, PDB:5d0k, PDB:5ulk]
[this subunit] x4, USP7 x4 [PDB; PDB:5kyf, PDB:5jtv, PDB:5kyd, PDB:5jtj, PDB:5kye, PDB:5kyc]
Ub:E2: [this subunit] x2, UBE2K x2 [PDB, SIGNOR; PDB:6jb7, PDB:7myh, PDB:5dfl, PDB:6if1, PDB:6jb6]
[this subunit] x2 [PDB; PDB:8a67, PDB:6oq1, PDB:7cap, PDB:5ujl, PDB:6oq2, PDB:7s6o, PDB:5ohl, PDB:5nl5]
Multiprotein complex (monoubiquitination): EGFR, [this subunit], CBLB, SH3KBP1 [Compleat; PMID 12218189]
PSMD11, PSMD12, PSMD14, PSMA7 x2, PSMD3, [this subunit], PSMC3, PSMB1 x2, PSMA1 x2, PSMA2 x2, PSMA3 x2, PSMA4 x2, PSMA5 x2, PSMB4 x2, PSMB6 x2, PSMB5 x2, PSMC2, PSMC4, PSMD8, PSMB3 x2, PSMB2 x2, PSMD7, USP14, PSMD4, SEM1, PSMA6 x2, PSMC1, PSMC5, PSMC6, PSMD2, PSMD6, PSMB7 x2, PSMD1, PSMD13 [PDB; PDB:5gjq]
PSMD11, PSMD12, PSMD14, PSMA7 x2, PSMD3, [this subunit] x2, PSMC3, PSMB1 x2, PSMA1 x2, PSMA2 x2, PSMA3 x2, PSMA4 x2, PSMA5 x2, PSMB4 x2, PSMB6 x2, PSMB5 x2, PSMC2, PSMC4, PSMD8, PSMB3 x2, PSMB2 x2, PSMD7, PSMD4, SEM1, PSMA6 x2, PSMC1, PSMC5, PSMC6, PSMD2, PSMD6, PSMB7 x2, PSMD1, PSMD13 [PDB; PDB:6mse, PDB:6msd, PDB:6msb, PDB:6msg]
A0A087X2I1, PSMD11, PSMD12, PSMD14, PSMA7 x2, PSMD3, [this subunit], PSMC3, PSMB1 x2, PSMA1 x2, PSMA2 x2, PSMA3 x2, PSMA4 x2, PSMA5 x2, PSMB4 x2, PSMB6 x2, PSMB5 x2, PSMC2, PSMC4, PSMD8, PSMB3 x2, PSMB2 x2, PSMD7, USP14, PSMD4, SEM1, PSMA6 x2, PSMC1, PSMC5, PSMD2, PSMD6, PSMB7 x2, PSMD1, PSMD13 [PDB; PDB:7w3c, PDB:7w3j, PDB:7w39, PDB:7w3a, PDB:7w3i, PDB:7w3k, PDB:7w3f, PDB:7w3g]

Subunit: UBB